urolithin M5 (cpd31413) in ModelSEED biochemistry

formula C13H7O7, charge -1, mass 276.202; SMILES O=c1oc2c(O)c(O)ccc2c2c([O-])c(O)c(O)cc12; InChIKey ZELMDXUEWHBWPN-UHFFFAOYSA-M

MetaCyc CPD-20716

Formed in:
- H+ + 3,4,8,9,10-pentahydroxy-6-oxobenzo[c]chromene-1-carboxylate <=> CO2 + urolithin M5 (rxn45846)
Consumed in:
- Donor-H2 + urolithin M5 <=> H2O + Acceptor + 3,8,9,10-tetrahydroxy-urolithin (rxn44572)
- Donor-H2 + urolithin M5 <=> H2O + Acceptor + urolithin D (rxn46294)
- Donor-H2 + urolithin M5 <=> H2O + Acceptor + urolithin E (rxn48544)